# APEX1 (apurinic/apyrimidinic endodeoxyribonuclease 1)

Organism: Homo sapiens
Source: CollecTRI
Content: signed transcription factor to target gene interactions collected from curated and text-mined resources

Activated targets (7):
- CCL2 (C-C motif chemokine ligand 2): TRRUST; PMID 17045925
- CD19 (CD19 molecule): ExTRI, TRRUST; PMID 10666449
- TG (thyroglobulin): ExTRI, SIGNOR; PMID 9813166
- BLK (BLK proto-oncogene, Src family tyrosine kinase): ExTRI, Pavlidis2021; PMID 14594818
- RELA (RELA proto-oncogene, NF-kB subunit): TRRUST; PMID 17045925
- SLC5A5 (solute carrier family 5 member 5): ExTRI, SIGNOR, TRRUST; PMID 14630715
- NFKB1 (nuclear factor kappa B subunit 1): TRRUST; PMID 17045925

Repressed targets (2):
- CYP11B2 (cytochrome P450 family 11 subfamily B member 2): ExTRI, SIGNOR, TRRUST; PMID 22652909
- PTH (parathyroid hormone): ExTRI, TRRUST; PMID 14633989, 18715144

Targets with no sign in the literature, counted as activated by default (33):
- REN (renin): ExTRI; PMID 12569263, 18715144, 22441348
- IL6 (interleukin 6): ExTRI; PMID 20032196
- HHEX (hematopoietically expressed homeobox): ExTRI; PMID 15062550
- CDKN1A (cyclin dependent kinase inhibitor 1A): ExTRI; PMID 23874636
- TRPV6 (transient receptor potential cation channel subfamily V member 6): ExTRI; PMID 7750534
- NQO1 (NAD(P)H quinone dehydrogenase 1): ExTRI; PMID 12818361
- XRCC1 (X-ray repair cross complementing 1): ExTRI; PMID 17203305
- OGG1 (8-oxoguanine DNA glycosylase): ExTRI; PMID 17203305, 20185827
- LIG3 (DNA ligase 3): ExTRI; PMID 17203305
- GAL (galanin and GMAP prepropeptide): ExTRI; PMID 1588959
- BRCA1 (BRCA1 DNA repair associated): ExTRI; PMID 20185827
- POLB (DNA polymerase beta): ExTRI; PMID 8968045
- OSGEP (O-sialoglycoprotein endopeptidase): ExTRI; PMID 12039036
- GDNF (glial cell derived neurotrophic factor): ExTRI; PMID 19188437
- PTEN (phosphatase and tensin homolog): ExTRI; PMID 17479230, 18324520
- CXCL8 (C-X-C motif chemokine ligand 8): ExTRI; PMID 17114472, 19376732
- APEX1 (apurinic/apyrimidinic endodeoxyribonuclease 1): ExTRI; PMID 10441516, 11809897, 12773568, 14599768, 15788231, 18208837, 20185827, 20332233, 23871947, 7750534
- HAP1 (huntingtin associated protein 1): ExTRI; PMID 1588959, 17706600
- GFRA1 (GDNF family receptor alpha 1): ExTRI; PMID 19188437
- HIRA (histone cell cycle regulator): ExTRI; PMID 8593679
- CA2 (carbonic anhydrase 2): ExTRI; PMID 14633989
- SOCS3 (suppressor of cytokine signaling 3): ExTRI; PMID 20032196
- ROS1 (ROS proto-oncogene 1, receptor tyrosine kinase): ExTRI; PMID 18971960
- GHRHR (growth hormone releasing hormone receptor): ExTRI; PMID 24297337
- POLD1 (DNA polymerase delta 1, catalytic subunit): ExTRI; PMID 17203305
- APOD (apolipoprotein D): ExTRI; PMID 20493910
- LIG1 (DNA ligase 1): ExTRI; PMID 17203305
- ACTB (actin beta): ExTRI; PMID 11082319, 16431169
- MPG (N-methylpurine DNA glycosylase): ExTRI; PMID 8968045
- ABCB1 (ATP binding cassette subfamily B member 1): ExTRI; PMID 15634666, 20856196
- MGMT (O-6-methylguanine-DNA methyltransferase): ExTRI; PMID 8968045
- TNF (tumor necrosis factor): ExTRI; PMID 17637837, 19376732
- MNT (MAX network transcriptional repressor): ExTRI; PMID 1588959
